Phosphate regulon sensor protein phoR (phoR, b0400, UniProt P08400)

Organism: Escherichia coli K-12 MG1655
EC: 2.7.13.3
Location: Cell inner membrane; Multi-pass membrane protein
General function: Signal transduction mechanisms
Specific function: Member of the two-component regulatory system phoR/phoB involved in the phosphate regulon genes expression. PhoR may function as a membrane-associated protein kinase that phosphorylates phoB in response to environmental signals

Metabolites
Adenosine triphosphate; ADP

Gene Ontology
Component: cell part; integral to membrane; intrinsic to membrane; membrane; membrane part
Function: adenyl nucleotide binding; adenyl ribonucleotide binding; ATP binding; binding; catalytic activity; kinase activity; molecular transducer activity; nucleoside binding; protein binding; protein histidine kinase activity; protein kinase activity; purine nucleoside binding; signal transducer activity; transferase activity; transferase activity, transferring phosphorus-containing groups; two-component sensor activity
Process: biological regulation; cellular metabolic process; metabolic process; peptidyl-histidine phosphorylation; phosphate metabolic process; phosphorus metabolic process; phosphorylation; protein amino acid phosphorylation; regulation of biological process; regulation of cellular process; regulation of gene expression; regulation of macromolecule metabolic process; regulation of metabolic process; regulation of transcription; regulation of transcription, DNA-dependent; signal transduction; signal transmission; signaling process; two-component signal transduction system (phosphorelay)

References
PMID 9278503, PMID 15919996, PMID 16738553, PMID 3550103, PMID 8391104, PMID 2187152